Metabolic scenario for Glc-6P partitioning in S
Characterization of Recombinant UDP- and ADP-Glucose Pyrophosphorylases and Glycogen Synthase To Elucidate Glucose-1-Phosphate Partitioning into Oligo- and Polysaccharides in Streptomyces coelicolor. Matías D. Asención Diez, et al. J Bacteriol. 2012 Mar;194(6):1485-1493. PMC3294831, Fig 5

Metabolic scenario for Glc-6P partitioning in S. coelicolor, with emphasis on the involvement of ADP-Glc PPase, UDP-Glc PPase, and GSase activities and the differential regulation of the first enzyme. Green (with color degree directly proportional to stronger effect) and red boxes mark metabolites behaving as allosteric activators and inhibitors, respectively, of ADP-Glc PPase. Wide gray arrows symbolize metabolic fluxes involving several reactions. Abbreviations: EMPP, Embden-Meyerhof-Parnas pathway; OPPP, oxidative pentose-P pathway, ManB, P-mannose mutase; Pgm, P-glucomutase; Gmpp, GDP-Man pyrophosphorylase; Pgi, P-glucose isomerase.
